Curated chemical-gene interactions, Comparative Toxicogenomics Database (part 6 of 6)
Organism: Rattus norvegicus

- [the compound co-treated with beta-glycerophosphoric acid] results in increased osteoblast differentiation, in Skull, Osteoblasts, Cells, Cultured (PMID 27387537)
- the compound inhibits the reaction [Potassium Dichromate results in increased ovarian follicle atresia], in Ovarian Follicle (PMID 23470461)
- the compound inhibits the reaction [Cadmium Chloride results in decreased phosphofructokinase activity], in Blood, Serum (PMID 38284084)
- the compound inhibits the reaction [Arsenic results in increased positive regulation of apoptotic DNA fragmentation], in Liver (PMID 24295472)
- the compound inhibits the reaction [Excitatory Amino Acid Agonists results in increased positive regulation of apoptotic process], in Astrocytes, Cell Line (PMID 24675465)
- the compound inhibits the reaction [sodium arsenite affects positive regulation of apoptotic process], in Heart (PMID 23194016)
- the compound results in decreased positive regulation of apoptotic process, in Ovary, Granulosa Cells, Cells, Cultured (PMID 7828537)
- the compound inhibits the reaction [Arsenic results in decreased positive regulation of ATPase-coupled calcium transmembrane transporter activity], in Mitochondria, Liver (PMID 24295472)
- the compound inhibits the reaction [Excitatory Amino Acid Agonists results in increased positive regulation of autophagic cell death], in Astrocytes, Cell Line (PMID 24675465)
- the compound inhibits the reaction [Excitatory Amino Acid Agonists results in increased positive regulation of autophagosome assembly], in Astrocytes, Cell Line (PMID 24675465)
- the compound inhibits the reaction [Rosuvastatin Calcium results in increased positive regulation of catalase activity], in Testis (PMID 30240002)
- the compound inhibits the reaction [3-chloro-4-hydroxyaniline results in increased positive regulation of cell death], in Kidney Cortex, Cells, Cultured (PMID 25446496)
- the compound inhibits the reaction [sodium arsenite affects positive regulation of cell death], in Hepatocytes, Cell Line (PMID 20028703)
- the compound inhibits the reaction [Excitatory Amino Acid Agonists results in decreased positive regulation of cell population proliferation], in Astrocytes, Cell Line (PMID 24675465)
- [alpha-Tocopherol co-treated with the compound] inhibits the reaction [sodium arsenite results in increased positive regulation of cellular extravasation], in Spleen, Thymus Gland (PMID 39325335)
- the compound inhibits the reaction [Formaldehyde inhibits the reaction [Lipopolysaccharides results in increased positive regulation of cellular extravasation]], in Lung (PMID 27020608)
- [alpha-Tocopherol co-treated with the compound] inhibits the reaction [sodium arsenite results in increased positive regulation of collagen fibril organization], in Spleen, Thymus Gland (PMID 39325335)
- the compound inhibits the reaction [Arsenic results in decreased positive regulation of cytochrome-c oxidase activity], in Mitochondria, Liver (PMID 24295472)
- allyl sulfide inhibits the reaction [the compound promotes the reaction [Iron results in increased positive regulation of DNA catabolic process]], in Liver, Cell Nucleus (PMID 1764212)
- the compound promotes the reaction [Iron results in increased positive regulation of DNA catabolic process], in Liver, Cell Nucleus (PMID 1764212)
- CAT protein inhibits the reaction [the compound promotes the reaction [Iron results in increased positive regulation of DNA catabolic process]], in Liver, Cell Nucleus (PMID 1764212)
- Dimethyl Sulfoxide inhibits the reaction [the compound promotes the reaction [Iron results in increased positive regulation of DNA catabolic process]], in Liver, Cell Nucleus (PMID 1764212)
- [[Iron co-treated with the compound] results in increased abundance of Reactive Oxygen Species] which results in increased positive regulation of DNA catabolic process, in Liver, Cell Nucleus (PMID 1764212)
- [[Iron co-treated with the compound] results in increased positive regulation of reactive oxygen species biosynthetic process] which results in increased positive regulation of DNA catabolic process, in Liver, Cell Nucleus (PMID 1764212)
- the compound inhibits the reaction [Ethanol results in decreased positive regulation of flagellated sperm motility], in Spermatozoa (PMID 25637669)
- the compound inhibits the reaction [Cadmium Chloride results in increased positive regulation of gluconeogenesis], in Blood, Serum (PMID 38284084)
- the compound inhibits the reaction [Arsenic results in decreased positive regulation of glutathione peroxidase activity], in Mitochondria, Liver (PMID 24295472)
- the compound inhibits the reaction [Cadmium Chloride results in increased positive regulation of high-density lipoprotein particle clearance], in Blood, Serum (PMID 38284084)
- the compound inhibits the reaction [barium chloride results in increased positive regulation of hydrogen peroxide biosynthetic process], in Heart (PMID 27941167)
- the compound inhibits the reaction [Excitatory Amino Acid Agonists results in increased positive regulation of hydrogen peroxide biosynthetic process], in Astrocytes, Cell Line, Cytosol (PMID 24675465)
- the compound inhibits the reaction [Excitatory Amino Acid Agonists results in increased positive regulation of hydrogen peroxide biosynthetic process], in Astrocytes, Cell Line, Mitochondria (PMID 24675465)
- [[Sodium Selenite results in increased abundance of Selenium] which co-treated with the compound] inhibits the reaction [barium chloride results in increased positive regulation of hydrogen peroxide biosynthetic process], in Heart (PMID 27941167)
- the compound inhibits the reaction [Cadmium Chloride results in increased positive regulation of insulin secretion], in Blood, Serum (PMID 38284084)
- the compound inhibits the reaction [Formaldehyde promotes the reaction [Lipopolysaccharides results in decreased positive regulation of leukocyte differentiation]], in Bone Marrow (PMID 27020608)
- the compound inhibits the reaction [Arsenic results in decreased positive regulation of malate dehydrogenase (decarboxylating) (NADP+) activity], in Mitochondria, Liver (PMID 24295472)
- the compound inhibits the reaction [spermine nitric oxide complex inhibits the reaction [Atractyloside results in increased positive regulation of mitochondrial depolarization]], in Myocytes, Cardiac, Cells, Cultured (PMID 22226756)
- the compound inhibits the reaction [Arsenic results in decreased positive regulation of mitochondrial electron transport, NADH to ubiquinone], in Liver, Submitochondrial Particles (PMID 24295472)
- the compound inhibits the reaction [Arsenic results in increased positive regulation of mitochondrial membrane permeability], in Mitochondria, Liver (PMID 24295472)
- the compound inhibits the reaction [Excitatory Amino Acid Agonists results in increased positive regulation of mitochondrial membrane permeability], in Astrocytes, Cell Line, Mitochondria (PMID 24675465)
- the compound inhibits the reaction [spermine nitric oxide complex inhibits the reaction [Atractyloside results in increased positive regulation of mitochondrial membrane permeability]], in Myocytes, Cardiac, Cells, Cultured (PMID 22226756)
- the compound inhibits the reaction [Arsenic results in decreased positive regulation of mitochondrial membrane potential], in Mitochondria, Liver (PMID 24295472)
- the compound inhibits the reaction [Excitatory Amino Acid Agonists results in decreased positive regulation of mitochondrial membrane potential], in Astrocytes, Cell Line (PMID 24675465)
- the compound inhibits the reaction [Pesticides results in increased positive regulation of necrotic cell death], in Sertoli Cells (PMID 23820267)
- the compound inhibits the reaction [Arsenic results in increased positive regulation of nitric oxide biosynthetic process], in Mitochondria, Liver (PMID 24295472)
- the compound inhibits the reaction [sodium arsenite affects positive regulation of nitric oxide biosynthetic process], in Hepatocytes, Cell Line (PMID 20028703)
- [Dexamethasone co-treated with beta-glycerophosphoric acid co-treated with the compound] results in increased positive regulation of osteoblast differentiation, in Bone Marrow Cells, Stem Cells, Cells, Cultured (PMID 30639440)
- [the compound co-treated with Vitamin E] inhibits the reaction [mono-(2-ethylhexyl)phthalate results in increased positive regulation of p38MAPK cascade], in Sertoli Cells, Cells, Cultured (PMID 29940330)
- the compound inhibits the reaction [cyanoginosin LR results in increased positive regulation of p38MAPK cascade], in PC12 Cells (PMID 24142891)
- the compound inhibits the reaction [Paraquat results in decreased positive regulation of proteasomal ubiquitin-dependent protein catabolic process], in PC12 Cells (PMID 26598004)
- the compound inhibits the reaction [Arsenic results in decreased positive regulation of P-type sodium:potassium-exchanging transporter activity], in Mitochondria, Liver (PMID 24295472)
- [the compound co-treated with Vitamin E] inhibits the reaction [mono-(2-ethylhexyl)phthalate results in increased positive regulation of reactive oxygen species biosynthetic process], in Sertoli Cells, Cells, Cultured (PMID 29940330)
- the compound inhibits the reaction [Arsenic results in increased positive regulation of reactive oxygen species biosynthetic process], in Mitochondria, Liver (PMID 24295472)
- the compound inhibits the reaction [cyanoginosin LR results in increased positive regulation of reactive oxygen species biosynthetic process], in PC12 Cells (PMID 24142891)
- the compound inhibits the reaction [Dibutyl Phthalate results in increased positive regulation of reactive oxygen species biosynthetic process], in Urethra, Epithelial Cells, Cells, Cultured (PMID 32028152)
- the compound inhibits the reaction [barium chloride results in increased positive regulation of response to oxidative stress], in Heart (PMID 27941167)
- [[Sodium Selenite results in increased abundance of Selenium] which co-treated with the compound] inhibits the reaction [barium chloride results in increased positive regulation of response to oxidative stress], in Heart (PMID 27941167)
- the compound inhibits the reaction [Arsenic results in decreased positive regulation of succinate dehydrogenase activity], in Mitochondria, Liver (PMID 24295472)
- the compound inhibits the reaction [Excitatory Amino Acid Agonists results in increased positive regulation of superoxide anion generation], in Astrocytes, Cell Line (PMID 24675465)
- the compound inhibits the reaction [Arsenic results in decreased positive regulation of superoxide dismutase activity], in Mitochondria, Liver (PMID 24295472)
- the compound inhibits the reaction [Fructose results in increased positive regulation of superoxide dismutase activity], in Jejunum (PMID 31005848)
- the compound inhibits the reaction [Potassium Dichromate results in decreased progesterone secretion], in Plasma (PMID 23470461)
- 6-hydroxy-2,5,7,8-tetramethylchroman-2-carboxylic acid inhibits the reaction [[ferrous chloride co-treated with the compound] results in increased protein oxidation], in Brain, Subcellular Fractions (PMID 23238474)
- the compound inhibits the reaction [[lead acetate results in increased abundance of Lead] which results in increased protein oxidation], in Cerebellum, Synaptosomes (PMID 32407874)
- baicalein inhibits the reaction [[ferrous chloride co-treated with the compound] results in increased protein oxidation], in Brain, Subcellular Fractions (PMID 23238474)
- BW B70C inhibits the reaction [[ferrous chloride co-treated with the compound] results in increased protein oxidation], in Brain, Subcellular Fractions (PMID 23238474)
- [ferrous chloride co-treated with the compound] results in increased protein oxidation, in Brain, Subcellular Fractions (PMID 23238474)
- Masoprocol inhibits the reaction [[ferrous chloride co-treated with the compound] results in increased protein oxidation], in Brain, Subcellular Fractions (PMID 23238474)
- [Particulate Matter results in increased protein oxidation] which results in increased abundance of the compound, in Liver (PMID 12919963)
- Resveratrol inhibits the reaction [[ferrous chloride co-treated with the compound] results in increased protein oxidation], in Brain, Subcellular Fractions (PMID 23238474)
- [Vehicle Emissions results in increased protein oxidation] which results in increased abundance of the compound, in Liver (PMID 12919963)
- zileuton inhibits the reaction [[ferrous chloride co-treated with the compound] results in increased protein oxidation], in Brain, Subcellular Fractions (PMID 23238474)
- the compound inhibits the reaction [[[lead acetate results in increased abundance of Lead] which affects reactive nitrogen species metabolic process] which results in increased abundance of Reactive Nitrogen Species], in Cerebellum, Synaptosomes (PMID 32407874)
- [alpha-Tocopherol co-treated with the compound] inhibits the reaction [Arsenic Trioxide results in increased reactive oxygen species biosynthetic process], in Myoblasts, Cardiac, Cell Line (PMID 29297235)
- [the compound co-treated with Vitamin E] inhibits the reaction [mono-(2-ethylhexyl)phthalate results in increased reactive oxygen species biosynthetic process], in Leydig Cells (PMID 29663635)
- the compound inhibits the reaction [7-ketocholesterol results in increased reactive oxygen species biosynthetic process], in PC12 Cells (PMID 25845326)
- the compound inhibits the reaction [Antimycin A results in increased reactive oxygen species biosynthetic process], in Kidney, Epithelial Cells, Cell Line (PMID 30266311)
- the compound inhibits the reaction [Ethylene Chlorohydrin results in increased reactive oxygen species biosynthetic process], in Cerebral Cortex, Astrocytes, Cells, Cultured (PMID 31585129)
- the compound inhibits the reaction [lead acetate results in increased reactive oxygen species biosynthetic process], in Kidney (PMID 22728154)
- the compound inhibits the reaction [lead acetate results in increased reactive oxygen species biosynthetic process], in Kidney Cortex, Mesangial Cells, Cells, Cultured (PMID 22728154)
- [the compound co-treated with alpha-Tocopherol] inhibits the reaction [[sodium arsenite results in increased reactive oxygen species metabolic process] which results in increased abundance of Reactive Oxygen Species], in Blood, Lymphocytes (PMID 37704839)
- the compound inhibits the reaction [Cadmium results in increased reactive oxygen species metabolic process], in Testis (PMID 15055539)
- the compound inhibits the reaction [[Dibutyl Phthalate results in increased reactive oxygen species metabolic process] which results in increased abundance of Reactive Oxygen Species], in Kidney, Fibroblasts, Cell Line, Transformed, Intracellular Space (PMID 28415704)
- the compound inhibits the reaction [[Dibutyl Phthalate results in increased reactive oxygen species metabolic process] which results in increased abundance of Reactive Oxygen Species], in Kidney, Cell Line, Transformed (PMID 28415704)
- the compound inhibits the reaction [[[lead acetate results in increased abundance of Lead] which affects reactive oxygen species metabolic process] which results in increased abundance of Reactive Oxygen Species], in Cerebellum, Synaptosomes (PMID 32407874)
- the compound inhibits the reaction [lead acetate results in increased reactive oxygen species metabolic process], in Hematopoietic Stem Cells (PMID 25800560)
- [Selenium co-treated with retinol acetate co-treated with the compound co-treated with alpha-Tocopherol] inhibits the reaction [[Cadmium results in increased reactive oxygen species metabolic process] which results in increased abundance of Reactive Oxygen Species], in Testis (PMID 33372294)
- the compound results in decreased regulation of blood pressure, in Cardiovascular System (PMID 9880127)
- the compound inhibits the reaction [Pesticides affects regulation of calcium ion transmembrane transport via high voltage-gated calcium channel], in Sertoli Cells (PMID 23820267)
- [alpha-Tocopherol co-treated with the compound] inhibits the reaction [Arsenic Trioxide results in decreased regulation of membrane potential], in Myoblasts, Cardiac, Cell Line (PMID 29297235)
- the compound inhibits the reaction [Arsenic Trioxide affects regulation of mitochondrial membrane permeability], in Liver, Microsomes (PMID 18022205)
- the compound inhibits the reaction [bornyl caffeate affects regulation of mitochondrial membrane potential], in PC12 Cells (PMID 24907532)
- the compound inhibits the reaction [[lead acetate results in increased abundance of Lead] which affects regulation of mitochondrial membrane potential], in Cerebellum, Mitochondria (PMID 32407874)
- the compound inhibits the reaction [potassium bromate results in increased regulation of organ growth], in Kidney (PMID 1544873)
- the compound inhibits the reaction [25-hydroxycholesterol results in increased release of cytochrome c from mitochondria], in PC12 Cells (PMID 25845326)
- the compound inhibits the reaction [7-ketocholesterol results in increased release of cytochrome c from mitochondria], in PC12 Cells (PMID 25845326)
- the compound deficiency results in increased response to lipopolysaccharide, in Blood (PMID 30606963)
- the compound deficiency results in increased response to lipopolysaccharide, in Liver (PMID 30606963)
- the compound deficiency results in increased response to lipopolysaccharide, in Kidney (PMID 30606963)
- Acetylcysteine inhibits the reaction [[Doxorubicin results in increased response to oxidative stress] which results in decreased abundance of the compound], in Liver (PMID 21104935)
- [the compound co-treated with Deferoxamine] inhibits the reaction [Streptozocin results in increased response to oxidative stress], in Plasma (PMID 7797090)
- [the compound co-treated with Deferoxamine] inhibits the reaction [Streptozocin results in increased response to oxidative stress], in Urine (PMID 7797090)
- [the compound co-treated with Deferoxamine] inhibits the reaction [Streptozocin results in increased response to oxidative stress], in Erythrocytes (PMID 7797090)
- [the compound co-treated with Lutein] results in decreased response to oxidative stress, in Liver (PMID 12949374)
- [the compound co-treated with Zinc] inhibits the reaction [Lead results in increased response to oxidative stress], in Liver (PMID 20025841)
- the compound inhibits the reaction [bisphenol A results in increased response to oxidative stress], in Liver (PMID 12767684)
- the compound inhibits the reaction [Lead results in increased response to oxidative stress], in Liver (PMID 20025841)
- the compound inhibits the reaction [sodium arsenite affects response to oxidative stress], in Hepatocytes, Cell Line (PMID 20028703)
- the compound inhibits the reaction [tert-Butylhydroperoxide results in increased response to oxidative stress], in Testis (PMID 12423650)
- [Dimethylnitrosamine results in increased response to oxidative stress] which results in decreased abundance of the compound, in Liver (PMID 21114986)
- [Doxorubicin results in increased response to oxidative stress] which results in decreased abundance of the compound, in Liver (PMID 21104935)
- [Tartrazine affects response to oxidative stress] which results in decreased abundance of the compound, in Brain (PMID 31032366)
- [Vitamin E co-treated with the compound] inhibits the reaction [Streptozocin results in increased response to oxidative stress] (PMID 18549673)
- the compound results in decreased response to sodium arsenite, in Hepatocytes, Cell Line (PMID 20028703)
- [the compound co-treated with Vitamin E] inhibits the reaction [Diethylhexyl Phthalate results in decreased spermatogenesis], in Testis (PMID 29663635, 29940330)
- the compound inhibits the reaction [Ethanol results in decreased spermatogenesis], in Testis (PMID 25637669)
- the compound inhibits the reaction [Ethanol results in decreased spermatogenesis], in Epididymis (PMID 25637669)
- the compound inhibits the reaction [Rosuvastatin Calcium results in decreased spermatogenesis], in Testis (PMID 30240002)
- [Selenium co-treated with retinol acetate co-treated with the compound co-treated with alpha-Tocopherol] inhibits the reaction [Cadmium results in decreased spermatogenesis], in Seminiferous Tubules (PMID 33372294)
- [the compound co-treated with alpha-Tocopherol] inhibits the reaction [sodium arsenite results in decreased superoxide dismutase activity], in Spleen (PMID 37704839)
- [the compound co-treated with alpha-Tocopherol] inhibits the reaction [sodium arsenite results in decreased superoxide dismutase activity], in Thymus Gland (PMID 37704839)
- [the compound co-treated with beta Carotene co-treated with alpha-Tocopherol co-treated with Sodium Selenite] inhibits the reaction [Galactosamine results in increased superoxide dismutase activity], in Brain (PMID 31022331)
- the compound inhibits the reaction [Cadmium Chloride results in decreased superoxide dismutase activity], in Liver (PMID 38284084)
- the compound inhibits the reaction [Cyclosporine results in decreased superoxide dismutase activity], in Kidney (PMID 19391111)
- the compound inhibits the reaction [Food Additives results in decreased superoxide dismutase activity], in Kidney (PMID 16758767)
- the compound inhibits the reaction [Food Additives results in decreased superoxide dismutase activity], in Brain (PMID 16758767)
- the compound inhibits the reaction [Food Additives results in increased superoxide dismutase activity], in Liver (PMID 16758767)
- the compound inhibits the reaction [Potassium Dichromate results in decreased superoxide dismutase activity], in Plasma (PMID 23470461)
- the compound inhibits the reaction [Potassium Dichromate results in decreased superoxide dismutase activity], in Ovary (PMID 23470461)
- the compound inhibits the reaction [Potassium Dichromate results in decreased superoxide dismutase activity], in Granulosa Cells, Cells, Cultured (PMID 23470461)
- the compound inhibits the reaction [Potassium Dichromate results in decreased superoxide dismutase activity], in Theca Cells, Cells, Cultured (PMID 23470461)
- the compound inhibits the reaction [Potassium Dichromate results in decreased superoxide dismutase activity], in Granulosa Cells, Cell Line, Transformed (PMID 23470461)
- the compound inhibits the reaction [Sodium Benzoate results in decreased superoxide dismutase activity], in Corpus Striatum (PMID 35187746)
- the compound inhibits the reaction [Sodium Benzoate results in decreased superoxide dismutase activity], in Hippocampus (PMID 35187746)
- the compound inhibits the reaction [Sodium Benzoate results in decreased superoxide dismutase activity], in Cerebellum (PMID 35187746)
- the compound inhibits the reaction [Sodium Fluoride results in decreased superoxide dismutase activity], in Brain (PMID 22870923)
- the compound inhibits the reaction [Diethylhexyl Phthalate results in decreased testosterone biosynthetic process], in Testis (PMID 29663635)
- the compound promotes the reaction [Vitamin E inhibits the reaction [Diethylhexyl Phthalate results in decreased testosterone biosynthetic process]], in Testis (PMID 29663635)
- [Selenium co-treated with retinol acetate co-treated with the compound co-treated with alpha-Tocopherol] inhibits the reaction [[Cadmium affects testosterone biosynthetic process] which results in decreased abundance of Testosterone], in Testis (PMID 33372294)
- Vitamin E promotes the reaction [the compound inhibits the reaction [Diethylhexyl Phthalate results in decreased testosterone biosynthetic process]], in Testis (PMID 29663635)
- the compound inhibits the reaction [Potassium Dichromate results in decreased testosterone secretion], in Plasma (PMID 23470461)
- the compound inhibits the reaction [[barium chloride affects triglyceride homeostasis] which results in increased abundance of Triglycerides], in Plasma (PMID 27941167)
- the compound inhibits the reaction [Cadmium Chloride results in decreased triglyceride homeostasis], in Blood, Serum (PMID 38284084)
- the compound inhibits the reaction [Fructose results in decreased triglyceride homeostasis], in Serum (PMID 31005848)
- the compound inhibits the reaction [[Fructose results in decreased triglyceride homeostasis] which results in increased abundance of Triglycerides], in Serum (PMID 31005848)
- the compound inhibits the reaction [sodium arsenite affects triglyceride homeostasis], in Heart (PMID 23194016)
- [[Sodium Selenite results in increased abundance of Selenium] which co-treated with the compound] inhibits the reaction [[barium chloride affects triglyceride homeostasis] which results in increased abundance of Triglycerides], in Plasma (PMID 27941167)
- [Vitamin E co-treated with the compound co-treated with Quercetin] inhibits the reaction [Cadmium Chloride results in decreased urate biosynthetic process], in Urine (PMID 21284339)
- [Vitamin E co-treated with the compound co-treated with Quercetin] inhibits the reaction [Cadmium Chloride results in increased urate biosynthetic process], in Serum (PMID 21284339)
- the compound inhibits the reaction [Cyclosporine results in increased urate transport], in Serum (PMID 19391111)
- [Vitamin E co-treated with the compound co-treated with Quercetin] inhibits the reaction [Cadmium Chloride affects urea metabolic process], in Serum (PMID 21284339)
- [Vitamin E co-treated with the compound co-treated with Quercetin] inhibits the reaction [Cadmium Chloride affects urea metabolic process], in Urine (PMID 21284339)
- the compound inhibits the reaction [Cyclosporine results in increased urea transport], in Serum (PMID 19391111)
- [Polysaccharides affects vitamin biosynthetic process] which results in increased abundance of the compound, in Serum (PMID 31163222)
- Polysaccharides promotes the reaction [[sodium arsenite affects vitamin biosynthetic process] which results in increased abundance of the compound], in Serum (PMID 31163222)
- [sodium arsenite affects vitamin biosynthetic process] which results in increased abundance of the compound, in Serum (PMID 31163222)
- Succimer promotes the reaction [[sodium arsenite affects vitamin biosynthetic process] which results in increased abundance of the compound], in Serum (PMID 31163222)
- the compound inhibits the reaction [Cyclosporine results in decreased vitamin E biosynthetic process], in Kidney (PMID 19391111)
- [Vitamin E co-treated with the compound co-treated with Quercetin] inhibits the reaction [Cadmium Chloride results in decreased vitamin E biosynthetic process], in Kidney (PMID 21284339)
- the compound inhibits the reaction [Chlorpyrifos affects xenobiotic metabolic process], in Liver (PMID 24283477)
- the compound inhibits the reaction [sodium arsenite affects xenobiotic metabolic process], in Liver (PMID 24283477)

Compound: Ascorbic Acid (MeSH D001205)
